Glycan: (Gal)3 (GalNAc)1 (GlcNAc)2 (Neu5Ac)1
KEGG glycan G05267

## Properties
- Mass: 1405.3
- Composition: (Gal)3 (GalNAc)1 (GlcNAc)2 (Neu5Ac)1

## Cross-references
- CCSD
- GlyTouCan: G92175OV
- JCGGDB: JCGG-STR011533
